MNXR175612: nucleotide phosphohydrolase

Reaction: Nucleotides + H2O = Nucleosides + phosphate
Not balanced or not checked.
EC numbers: 3.1.3.31 (Deleted entry)

The same reaction in each source database:
- ModelSEED rxn20466 (nucleotide phosphohydrolase; NSP I; NSP II; NUCLEOTIDASE-RXN.c; acid nucleotidase; deoxyinosine-activated nucleotidase (DIAN); deoxyribonucleoside-activated nucleotidase (DAN); nucleotidase; nucleotide phosphatase; nucleotide-specific phosphatase): H2O + Nucleotides = Phosphate + Nucleosides
